Cetylpyridinium chloride (USP)
KEGG drug D01062
Also called: Cetylpyridinium chloride hydrate (JAN); Sprol (TN)

Properties
* Formula: C21H38N. Cl. H2O
* Exact mass: 357.2798
* Mol weight: 358.00

Efficacy
* Disinfectant (oral), Pharmaceutic aid (preservative)

Classification
* Anatomical Therapeutic Chemical (ATC) classification > B BLOOD AND BLOOD FORMING ORGANS > B05 BLOOD SUBSTITUTES AND PERFUSION SOLUTIONS > B05C IRRIGATING SOLUTIONS > B05CA Antiinfectives > B05CA01 Cetylpyridinium
* Anatomical Therapeutic Chemical (ATC) classification > D DERMATOLOGICALS > D08 ANTISEPTICS AND DISINFECTANTS > D08A ANTISEPTICS AND DISINFECTANTS > D08AJ Quaternary ammonium compounds > D08AJ03 Cetylpyridinium
* Anatomical Therapeutic Chemical (ATC) classification > D DERMATOLOGICALS > D09 MEDICATED DRESSINGS > D09A MEDICATED DRESSINGS > D09AA Medicated dressings with antiinfectives > D09AA07 Cetylpyridinium
* Anatomical Therapeutic Chemical (ATC) classification > R RESPIRATORY SYSTEM > R02 THROAT PREPARATIONS > R02A THROAT PREPARATIONS > R02AA Antiseptics > R02AA06 Cetylpyridinium
* Therapeutic category of drugs in Japan > 2  Agents affecting individual organs > 23  Digestive organ agents > 239  Miscellaneous > 2399  Others
* Classification of Japanese OTC drugs > Agents for respiratory organs > 27 Gargles
* Classification of Japanese OTC drugs > Agents for integumentary system > 54 Disinfectants (incl. special bandages)
* Classification of Japanese OTC drugs > Agents for dental and stomatological use > 73 Stomatologic and laryngologic remedies (incl. toche without claims for cough and phlegm)
* Risk category of Japanese OTC drugs > Third-class OTC drugs > Inorganic and organic chemicals > Cetylpyridinium
* Antimicrobials > Antibacterials > Bactericidal action > Quaternary ammonium compound

Comment
* Quaternary ammonium compound
* Same as: C11307
* Therapeutic category: 2399
* ATC code: B05CA01 D08AJ03 D09AA07 R02AA06
* Chemical structure group: DG00184
* Product (DG00184): D01062<JP>
* Product (mixture): D04881<JP>

Cross-references
* CAS: 6004-24-6
* PubChem: 7848125
* ChEBI: 3566
* LigandBox: D01062
* J-GLOBAL: J257.089K
